A compound

## Properties
Formula: C49H88N16O27S5R. 5Na

This compound is Colistin sodium methanesulfonate.
KEGG compound C13553
Also called: Colistimethate sodium

## Comment
Colistin A component (R = 6-methyloctanoic acid)
Colistin B component (R = 6-methylheptanoic acid)
Same as: D02049

## Cross-references
CAS: 8068-28-8
PubChem: 853917
NIKKAJI: J2.221.283D
